MRPL36: pathway-derived functional interactions
Reactome functional interaction network. Organism: Homo sapiens.

- MRPL36 is acted on by [catalysis, same complex, shared input] AURKAIP1, CHCHD1, DAP3, ERAL1, KGD4, MRPS10, MRPS11, MRPS12, MRPS14, MRPS15, MRPS16, MRPS17, MRPS18A, MRPS18B, MRPS18C, MRPS2, MRPS21, MRPS22, MRPS23, MRPS24, MRPS25, MRPS26, MRPS27, MRPS28, MRPS30, MRPS31, MRPS33, MRPS34, MRPS35, MRPS5, MRPS6, MRPS7, MRPS9, PTCD3.
- MRPL36 is acted on by [catalysis, shared input] MTIF2, MTIF3.
- MRPL36 is functionally linked, without direction, to [same complex, shared input] GFM1, GFM2, MRPL58, MRRF, MTRF1L, TUFM.
- MRPL36 is functionally linked, without direction, to [same complex] GADD45GIP1, MRPL1, MRPL10, MRPL11, MRPL12, MRPL13, MRPL14, MRPL15, MRPL16, MRPL17, MRPL18, MRPL19, MRPL2, MRPL20, MRPL21, MRPL22, MRPL23, MRPL24, MRPL27, MRPL28, MRPL3, MRPL30, MRPL32, MRPL33, MRPL34, MRPL35, MRPL37, MRPL38, MRPL39, MRPL4, MRPL40, MRPL41, MRPL42, MRPL43, MRPL44, MRPL45, MRPL46, MRPL47, MRPL48, MRPL49, MRPL50, MRPL51, MRPL52, MRPL53, MRPL54, MRPL55, MRPL57, MRPL9, OXA1L.